2-deoxy-D-ribose 5-phosphate
Type: small molecule
Organism: Homo sapiens
Identifier: CHEBI:16132

Curated causal relations that act on it:
- PGM2 (Phosphopentomutase) up-regulates the quantity of 2-deoxy-D-ribose 5-phosphate (small molecule) by chemical modification.
  Evidence (PMID 17804405; Homo sapiens): Biochemical characterization of phosphoglucomutase (PGM) isozymes indicated that one of them, designated PGM2 in man (PGM1 in mouse) was more active as a phosphopentomutase than as a phosphoglucomutase, whereas mammalian PGM1 (equivalent to PGM2 in mouse) has a phosphopentomutase activity representing only about 0.2% of its phosphoglucomutase activity. Phosphopentomutase catalyzes the conversion of the nucleoside breakdown products ribose 1-phosphate and deoxyribose 1-phosphate to the corresponding 5-phosphopentoses.
- 2-deoxy-alpha-D-ribose 1-phosphate (small molecule) up-regulates the quantity of 2-deoxy-D-ribose 5-phosphate (small molecule) as its precursor.
  Evidence (PMID 17804405; Homo sapiens): Biochemical characterization of phosphoglucomutase (PGM) isozymes indicated that one of them, designated PGM2 in man (PGM1 in mouse) was more active as a phosphopentomutase than as a phosphoglucomutase, whereas mammalian PGM1 (equivalent to PGM2 in mouse) has a phosphopentomutase activity representing only about 0.2% of its phosphoglucomutase activity. Phosphopentomutase catalyzes the conversion of the nucleoside breakdown products ribose 1-phosphate and deoxyribose 1-phosphate to the corresponding 5-phosphopentoses.